Translational Control of Long-Lasting Synaptic Plasticity and Memory
Translational Control of Long-Lasting Synaptic Plasticity and Memory. Mauro Costa-Mattioli, et al. Neuron. ;61(1):10-26. PMC5154738, F2

The mTOR kinase is a component of two distinct multiprotein complexes called mTOR complex 1 (mTORC1) and mTOR complex 2 (mTORC2). In addition to mTOR, mTORC1 contains RAPTOR, mLST8, and PRAS40. mTORC1’s activity is modulated by the PI3K/Akt signaling pathway. Akt phosphorylates and inhibits TSC2, which leads to activation of Rheb, which in turns activates mTORC1. Akt also phosphorylates PRAS40. mTORC1 activation releases mTORC1 from PRAS40 repression and leads to phosphorylation of 4E-BPs and S6K. mTORC2 contains mLST8, RICTOR, mSIN1. The best-characterized substrate of mTORC2 is the AKT kinase.

Automatic matches of the figure's words to Homo sapiens gene names (unchecked): IRS1, PDK1, PTEN, TSC1, TSC2, RHEB, MTOR, RICTOR
